Organism: Mus musculus

Ligands in cell-cell communication lists:
- Agt (Angiotensinogen): listed by NicheNet v1; predicted
- Avp (Vasopressin-neurophysin 2-copeptin): listed by NicheNet v1; predicted
- Cck (Cholecystokinin): listed by NicheNet v1; predicted
- Edn1 (Endothelin-1): listed by NicheNet v1; predicted
- Edn2 (Endothelin-2): listed by NicheNet v1; predicted
- Edn3 (Endothelin-3): listed by NicheNet v1; predicted
- F2 (Prothrombin): listed by NicheNet v1; predicted
- Gast (Gastrin): listed by NicheNet v1; predicted
- Gcg (Pro-glucagon): listed by NicheNet v1; predicted
- Ghrl (Appetite-regulating hormone): listed by NicheNet v1; predicted
- Gnrh1 (Progonadoliberin-1): listed by NicheNet v1; predicted
- Grp (Gastrin-releasing peptide): listed by NicheNet v1; predicted
- Hcrt (Hypocretin neuropeptide precursor): listed by NicheNet v1; predicted
- Nmb (Neuromedin-B): listed by NicheNet v1; predicted
- Npff (Pro-FMRFamide-related neuropeptide FF): listed by NicheNet v1; predicted
- Nts (Neurotensin/neuromedin N): listed by NicheNet v1; predicted
- Oxt (Oxytocin-neurophysin 1): listed by NicheNet v1; predicted
- Pmch (Pro-MCH): listed by NicheNet v1; predicted
- Prok1 (Prokineticin-1): listed by NicheNet v1; predicted
- Qrfp (Orexigenic neuropeptide QRFP): listed by NicheNet v1; predicted
- Saa1 (Serum amyloid A-1 protein): listed by NicheNet v1; predicted
- Sphingosine 1-phosphate: listed by MEBOCOST; metabolite receptor
- Trh (Pro-thyrotropin-releasing hormone): listed by NicheNet v1; predicted
- Uts2 (Urotensin-2): listed by NicheNet v1; predicted
- Uts2b (Urotensin-2B): listed by NicheNet v1; predicted
- Xcl1 (Lymphotactin): listed by NicheNet v1; predicted

Receptor: P2ry10
Protein name: Putative P2Y purinoceptor 10